Ap3d1: innate immunity interactions
Curated in InnateDB. Organism: Mus musculus.

Stat4 interacts with Ap3d1 (transcriptional regulation; Ap3d1 dna). chromatin immunoprecipitation array, CD4-positive helper T cell, PMID 19710469